Organism: Homo sapiens

Receptors in cell-cell communication lists:
NCR1 (Natural cytotoxicity triggering receptor 1): listed by ConnectomeDB2025, LIANA consensus, NicheNet v2, connectomeDB2020; secreted ligand; PMID 28480349

Ligand: CFP
Protein name: Properdin